Pathway: peptidoglycan biosynthesis
Organism: Hyphomonas neptunium (strain ATCC 15444)

Class: Cell wall biogenesis

Member: D-alanine--D-alanine ligase, gene ddl (HNE_0393), UniProt Q0C570, EC 6.3.2.4
  2 D-alanine + ATP = D-alanyl-D-alanine + ADP + phosphate + H(+) [RHEA:11224]
  Cofactors: Mg(2+), Mn(2+)
  Location: Cytoplasm
  Evidence for the pathway: by sequence model
Member: Phospho-N-acetylmuramoyl-pentapeptide-transferase, gene mraY (HNE_3027), UniProt Q0BXT9, EC 2.7.8.13
  UDP-N-acetyl-alpha-D-muramoyl-L-alanyl-gamma-D-glutamyl-meso-2,6-diaminopimeloyl-D-alanyl-D-alanine + di-trans,octa-cis-undecaprenyl phosphate = di-trans,octa-cis-undecaprenyl diphospho-N-acetyl-alpha-D-muramoyl-L-alanyl-D-glutamyl-meso-2,6-diaminopimeloyl-D-alanyl-D-alanine + UMP [RHEA:28386]
  Cofactors: Mg(2+)
  Location: Cell inner membrane; Multi-pass membrane protein
  Evidence for the pathway: by sequence model
Member: UDP-N-acetylglucosamine 1-carboxyvinyltransferase, gene murA (HNE_1344), UniProt Q0C2I2, EC 2.5.1.7
  phosphoenolpyruvate + UDP-N-acetyl-alpha-D-glucosamine = UDP-N-acetyl-3-O-(1-carboxyvinyl)-alpha-D-glucosamine + phosphate [RHEA:18681]
  Location: Cytoplasm
  Evidence for the pathway: by sequence model
Member: UDP-N-acetylenolpyruvoylglucosamine reductase, gene murB (HNE_0397), UniProt Q0C566, EC 1.3.1.98
  UDP-N-acetyl-alpha-D-muramate + NADP(+) = UDP-N-acetyl-3-O-(1-carboxyvinyl)-alpha-D-glucosamine + NADPH + H(+) [RHEA:12248]
  Cofactors: FAD
  Location: Cytoplasm
  Function: Cell wall formation.
  Evidence for the pathway: by sequence model
Member: UDP-N-acetylmuramate--L-alanine ligase, gene murC (HNE_3022), UniProt Q0BXU4, EC 6.3.2.8
  UDP-N-acetyl-alpha-D-muramate + L-alanine + ATP = UDP-N-acetyl-alpha-D-muramoyl-L-alanine + ADP + phosphate + H(+) [RHEA:23372]
  Location: Cytoplasm
  Function: Cell wall formation.
  Evidence for the pathway: by sequence model
Member: UDP-N-acetylglucosamine--N-acetylmuramyl-(pentapeptide) pyrophosphoryl-undecaprenol N-acetylglucosamine transferase, gene murG (HNE_3024), UniProt Q0BXU2, EC 2.4.1.227
  di-trans,octa-cis-undecaprenyl diphospho-N-acetyl-alpha-D-muramoyl-L-alanyl-D-glutamyl-meso-2,6-diaminopimeloyl-D-alanyl-D-alanine + UDP-N-acetyl-alpha-D-glucosamine = di-trans,octa-cis-undecaprenyl diphospho-[N-acetyl-alpha-D-glucosaminyl-(1->4)]-N-acetyl-alpha-D-muramoyl-L-alanyl-D-glutamyl-meso-2,6-diaminopimeloyl-D-alanyl-D-alanine + UDP + H(+) [RHEA:31227]
  Location: Cell inner membrane; Peripheral membrane protein; Cytoplasmic side
  Evidence for the pathway: by sequence model
